CCT7 (chaperonin containing TCP1, subunit 7 (eta))
Signalling relations curated in SPIKE. Organism: Homo sapiens.

- Interacts with: YWHAZ [PMID 15161933]; MPRIP [PMID 14743216]; ADORA1 (IP) [PMID 16713569]; ATP5F1C (IP) [PMID 16169070]; CRMP1 (IP) [PMID 16169070]; MED31 (IP) [PMID 16169070]; EEF1G (IP) [PMID 16169070]; TBK1 (Y2H) [PMID 14743216, 17145710]; TECPR1 (IP) [PMID 20562859]; RIPK3 (Y2H) [PMID 14743216, 17145710]; ATG3 (IP) [PMID 20562859]; MAP3K3 (Y2H) [PMID 14743216, 17145710]; ATG10 (IP) [PMID 20562859]; KAT5 (IP) [PMID 16169070]